PAX5: innate immunity interactions
Curated in InnateDB. Organism: Homo sapiens.

- PAX5 physically interacts with AR (physical interaction; PAX5 as Transcription factor). coimmunoprecipitation, epithelial cell, prostate cancer cell line, PMID 17011549